Automatic matches of the figure's words to Homo sapiens gene names (unchecked): OTULIN, SHARPIN, NFKB1, NFKBIA, IKBKG, IKBKB, RNF31, CHUK

Caption: Schematic representation of OTULIN regulating the NF-κB pathway in ischemic stroke. Ischemic stroke induced rapid activation of the NF-κB pathway, mainly shown by the activation of IKKs, the degradation and phosphorylation of IκBα, and the increased nuclear translocation of NF-κB p65. The activated NF-κB pathway leads to microglial activation along with a sharp increase in the production of pro-inflammatory cytokines and the occurrence of inflammatory responses in the brain. LUBAC, which consists of HOIP, HOIL-1, and SHARPIN, participates in the assembly of ubiquitin chains on IKK complexes. The deubiquitinase OTULIN interacts with HOIP to cleave the Met-1 Ub on IKKγ, thus resulting in depression of the NF-κB pathway. OTULIN overexpression obviously inhibited the excessive activation of microglia and the production of inflammatory responses through suppressing the phosphorylation and degradation of IκBα and subsequently attenuating the nuclear translocation of NF-κB p65
Paper: Lentivirus-mediated overexpression of OTULIN ameliorates microglia activation and neuroinflammation by depressing the activation of the NF-κB signaling pathway in cerebral ischemia/reperfusion rats. Hongbei Xu, et al. J Neuroinflammation. 2018;15:83. PMC5856386, Fig. 8
Pathway figure: OTULIN regulating the NFKB pathway in ischemic stroke
